S100A10: innate immunity interactions
Curated in InnateDB. Organism: Homo sapiens.

Complex of 3 interactors (physical association). anti bait coimmunoprecipitation, epithelial cell, cervical cancer cell line, PMID 12163506; affinity chromatography technology, PMID 14599294